Procollagen 5-hydroxy-L-lysine
KEGG compound C01211
Also called: Procollagen L-erythro-5-hydroxylysine; [Procollagen]-(2S,5R)-5-hydroxy-L-lysine

[Properties]
* Formula: C7H13N3O3R2

[Reactions]
* Protein lysine + 2-Oxoglutarate + Oxygen <=> Procollagen 5-hydroxy-L-lysine + Succinate + CO2 (R03376, EC 1.14.11.4)
* UDP-alpha-D-galactose + Procollagen 5-hydroxy-L-lysine <=> UDP + 5-(D-Galactosyloxy)-L-lysine-procollagen (R03380, EC 2.4.1.50)

[Pathways]
* Lysine degradation (map00310)
* Metabolic pathways (map01100)

[Comment]
* Generic compound in reaction hierarchy

[Cross-references]
* PubChem: 4433
